ins-12
Organism: Caenorhabditis elegans

Receptors in cell-cell communication lists:
1. daf-2 (Insulin-like receptor): listed by Armingol 2022; Insulin signaling; secreted; ILP to IGFR; literature supported